Organism: Bos taurus
Type: enzyme
EC: 4.4.1.20, 2.5.1.-
General function: Involved in enzyme activator activity
Specific function: Catalyzes the conjugation of leukotriene A4 with reduced glutathione to form leukotriene C4.

Reactions:
Leukotriene A4 + Glutathione => Leukotriene C4

Associated metabolites:
Glutathione; Leukotriene C4

Pathways:
Arachidonic Acid Metabolism (SMP0087220)

Protein: Leukotriene C4 synthase (gene LTC4S, UniProt Q2NKS0, BMDBP01078)